Schematic diagram illustrating the proposed mechanism by which erianin alleviates allergic rhinitis
Erianin regulates allergic rhinitis via KAT2A-mediated histone succinylation. Hai-Ying Wang, et al. J Inflamm (Lond). 2026;23(NA). PMC12817789, F6

Schematic diagram illustrating the proposed mechanism by which erianin alleviates allergic rhinitis. Erianin inhibits the activity of KAT2A, reducing H3K79 succinylation (H3K79succ) at the promoter of the p65 (RELA) gene. This leads to decreased transcription and expression of p65, a key subunit of the NF-κB pathway. The downregulation of the KAT2A/H3K79succ/p65 axis ultimately attenuates the production of inflammatory cytokines (eotaxin-1, MUC5AC, GM-CSF), chemokines, and cellular apoptosis, thereby ameliorating IL-13-induced inflammation in nasal epithelial cells and OVA-induced allergic rhinitis in mice

Text mining of the figure suggests these Homo sapiens genes: KAT2A, MUC5AC, AR
